One subsystem of OptFlux repository model iIN800, a genome-scale metabolic model of Saccharomyces cerevisiae S288C: 7 reactions.

- 8.3e-05 phosphatidylethanolamines_C7H12NO8PR2 + 6.2e-05 episterol_C28H46O + 0.000302 phosphatidylserine_C8H12NO10PR2 + 4.6e-05 4,4-dimethylzymosterol_C29H48O + 0.000167 ergosta-5,7,22,24(28)-tetraen-3beta-ol_C28H42O + 6.8e-05 fecosterol_C28H46O + 0.00166 phosphatidylcholines_C10H19NO8PR2 + 0.004632 ergosterol ester_C29H43O2R + 0.000723 acyl acids + 0.001656 1-phosphatidyl-1D-myo-inositols_C11H17O13PR2 + 9e-06 inositol-mannose-P-inositol-P-D-ceramide + 7.5e-05 inositol-mannose-P-inositol-P-P-ceramide + 1.5e-05 zymosterol_C27H44O + 0.003618 triglycerides_C6H5O6R3 + 0.005155 ergosterol_C28H44O + 7.4e-05 lanosterol_C30H50O → lipids in the cytosol. Model-specific reaction, used to group lipid formation for biomass production (nitrogen limited), no gene assigned. Closed in the default model.
- 0.18657 L-valine_C5H11NO2 + 0.085 alpha,alpha-trehalose_C12H22O11 + 0.204 L-lysine_C6H14N2O2 + 0.044 L-methionine_C5H11NO2S + 59.276 ATP_C10H16N5O13P3 + 0.039 CMP_C9H14N3O8P + 0.02 sulfate_H2O4S + 0.207 L-leucine_C6H13NO2 + 0.004 dTMP_C10H15N2O8P + 0.003 dGMP_C10H14N5O7P + 0.04 GMP_C10H14N5O8P + 0.252 L-alanine_C3H7NO2 + lipids + 0.098 L-arginine_C6H14N4O2 + 0.231 L-glutamate_C5H9NO4 + 0.231 L-glutamine_C5H10N2O3 + 0.003 dCMP_C9H14N3O7P + 0.153 L-asparagine_C4H8N2O3 + 0.04 AMP_C10H14N5O7P + 0.142 L-isoleucine_C6H13NO2 + 0.16 L-threonine_C4H9NO3 + 0.225 L-serine_C3H7NO3 + 0.052 UMP_C9H13N2O9P + 0.071 L-histidine_C6H9N3O2 + 0.278 glycine_C2H5NO2 + 0.153 L-aspartate_C4H7NO4 + 0.667 glycogen + 0.963 1,3-beta-D-glucan + 0.994 mannan_C6H10O5 + 0.044 L-cysteine_C3H7NO2S + 0.028 L-tryptophan_C11H12N2O2 + 0.004 dAMP_C10H14N5O6P + 0.092 L-phenylalanine_C9H11NO2 + 0.118 L-proline_C5H9NO2 + 0.068 L-tyrosine_C9H11NO3 → 59.276 ADP_C10H15N5O10P2 + 59.305 phosphate_H3O4P + biomass in the cytosol. Biomass production, nitrogen limited, no gene assigned. Closed in the default model.
- ADP_C10H15N5O10P2 + phosphate_H3O4P → ATP_C10H16N5O13P3 in the cytosol. Model-specific reaction, used to affect ATP levels by converting ADT to ATP, no gene assigned. Closed in the default model.
- 0.25728 L-valine_C5H11NO2 + 0.023371 alpha,alpha-trehalose_C12H22O11 + 0.23942 L-lysine_C6H14N2O2 + 0.050027 L-methionine_C5H11NO2S + 59.276 ATP_C10H16N5O13P3 + 0.05 CMP_C9H14N3O8P + 0.02 sulfate_H2O4S + 0.25014 L-leucine_C6H13NO2 + 0.003587 dTMP_C10H15N2O8P + 0.002432 dGMP_C10H14N5O7P + 0.051 GMP_C10H14N5O8P + 0.35734 L-alanine_C3H7NO2 + lipids + 0.13579 L-arginine_C6H14N4O2 + 0.268 L-glutamate_C5H9NO4 + 0.268 L-glutamine_C5H10N2O3 + 0.002432 dCMP_C9H14N3O7P + 0.17152 L-asparagine_C4H8N2O3 + 0.051 AMP_C10H14N5O7P + 0.17152 L-isoleucine_C6H13NO2 + 0.19653 L-threonine_C4H9NO3 + 0.25371 L-serine_C3H7NO3 + 0.067 UMP_C9H13N2O9P + 0.075041 L-histidine_C6H9N3O2 + 0.32518 glycine_C2H5NO2 + 0.17152 L-aspartate_C4H7NO4 + 0.51852 glycogen + 1.1358 1,3-beta-D-glucan + 0.82099 mannan_C6H10O5 + 0.04288 L-cysteine_C3H7NO2S + 0.028 L-tryptophan_C11H12N2O2 + 0.003587 dAMP_C10H14N5O6P + 0.11435 L-phenylalanine_C9H11NO2 + 0.12864 L-proline_C5H9NO2 + 0.096481 L-tyrosine_C9H11NO3 → 59.276 ADP_C10H15N5O10P2 + 59.305 phosphate_H3O4P + biomass in the cytosol. Biomass production, carbon limited, no gene assigned.
- 0.000697 phosphatidylethanolamines_C7H12NO8PR2 + 9.6e-05 episterol_C28H46O + 0.000373 phosphatidylserine_C8H12NO10PR2 + 5.6e-05 4,4-dimethylzymosterol_C29H48O + 0.000125 ergosta-5,7,22,24(28)-tetraen-3beta-ol_C28H42O + 0.000114 fecosterol_C28H46O + 0.002884 phosphatidylcholines_C10H19NO8PR2 + 0.000812 ergosterol ester_C29H43O2R + 0.000206 acyl acids + 0.001531 1-phosphatidyl-1D-myo-inositols_C11H17O13PR2 + 6.6e-05 inositol-mannose-P-inositol-P-D-ceramide + 0.000351 inositol-mannose-P-inositol-P-P-ceramide + 1.5e-05 zymosterol_C27H44O + 0.000781 triglycerides_C6H5O6R3 + 0.005603 ergosterol_C28H44O + 3.2e-05 lanosterol_C30H50O → lipids in the cytosol. Model-specific reaction, used to group lipid formation for biomass production (carbon limited), no gene assigned.
- NADP(+)_C21H28N7O17P3 → NADPH_C21H30N7O17P3 in the cytosol. Model-specific reaction, used to affect NADPH levels by converting NADP+ to NADPH, no gene assigned. Closed in the default model.
- NAD(+)_C21H27N7O14P2 → NADH_C21H29N7O14P2 in the cytosol. Model-specific reaction, used to affect NADH levels by converting NAD+ to NADH, no gene assigned. Closed in the default model.

Subsystem: Other